PLDGAMMA2, phospholipase D gamma 2 (Arabidopsis thaliana)
=========================================================

Lipid-related gene in the LIPID MAPS Proteome Database (LMP010877). Gene ID 826789. UniProt Q9T051.

Synonyms: AT4G11835; phospholipase D gamma 2; PLDGAMMA2; T26M18.40; T26M18_40
Alternate names: phospholipase D gamma 2
EC Number: 3.1.4.4
Summary: Encodes one of three phospholipase D enzymes of the gamma class.
Catalytic Activity: A phosphatidylcholine + H(2)O = choline + a phosphatidate.
Cofactor: Name=Ca(2+); Xref=ChEBI:CHEBI:29108; Note=Ca(2+). Requires micromolar level (PIP2-dependent).;
Enzyme Regulation: Inhibited by neomycin.
Function: Hydrolyzes glycerol-phospholipids at the terminal phosphodiesteric bond. Plays an important role in various cellular processes, including phytohormone action, vesicular trafficking, secretion, cytoskeletal arrangement, meiosis, tumor promotion, pathogenesis, membrane deterioration and senescence. Can use phosphatidylserine but prefers ethanolamine-containing lipids as substrates.
Induction: Activated by wounding, heavy metal, methyl salicylate, osmotic and salt stresses.
Similarity: Belongs to the phospholipase D family. C2-PLD subfamily. {ECO:0000305}.
Similarity: Contains 1 C2 domain. {ECO:0000255 PROSITE- ProRule:PRU00041}.
Similarity: Contains 2 PLD phosphodiesterase domains. {ECO:0000255 PROSITE-ProRule:PRU00153}.
Subcellular Location: Cytoplasm {ECO:0000269 PubMed:10198096}. Membrane {ECO:0000269 PubMed:10198096}; Peripheral membrane protein {ECO:0000269 PubMed:10198096}. Note=Found mainly associated with intracellular membranes but also with mitochondrial membranes, nuclei and clathrin-coated vesicles. Not found in chloroplast.
Tissue Specificity: Highly expressed in roots and flowers, moderately in stems, leaves and seedlings and low in siliques. Not detected in seeds. {ECO:0000269 PubMed:17098468}.
KEGG pathways: Endocytosis; Ether lipid metabolism; Glycerophospholipid metabolism
Reactome pathways: Synthesis of PG
GO function: calcium ion binding (IEA); N-acylphosphatidylethanolamine-specific phospholipase D activity (IEA); phospholipase D activity (IEA)
GO process: lipid catabolic process (IEA); membrane lipid metabolic process (IMP); phosphatidylcholine metabolic process (IEA); response to oxidative stress (IMP)
GO component: chloroplast (IDA); cytosolic ribosome (IDA); membrane (IEA)
Domains: C2 domain; Phospholipase D family; Phospholipase D, C-terminal; Phospholipase D, plant; Phospholipase D/Transphosphatidylase